Automatic matches of the figure's words to Homo sapiens gene names (unchecked): RAF1, MTOR, MIR1246

Caption: Multimodal Regulation of Osteogenesis by Apoptotic Extracellular Vesicles (ApoEVs) from Diverse Cellular Origins. (A) MSC-derived ApoEVs (MSC-ApoEVs), released from transplanted exogenous bone marrow mesenchymal stem cells (BMSCs), enhance osteogenic differentiation by activating Ras/Raf1/MEK/ERK and ROS/JNK signaling pathways. (B) Osteoclast-derived ApoEVs (OC-ApoEVs) play a critical role in bone homeostasis; their deficiency contributes to osteoporosis, while exogenous administration rescues bone loss by activating mTOR signaling via RANKL reverse signaling. Multinucleated mature osteoclast-derived ApoEVs (mOC-ApoEVs) further promote osteoblast activity through surface RANK-mediated signaling. (C) Non-bone marrow-derived ApoEVs demonstrate potent osteogenic capacity: Dental pulp stem cell-derived ApoEVs (DPSCs-ApoEVs) promote bone formation via ERK1/2 activation and accelerate periodontal repair, while periodontal ligament stem cell-derived ApoEVs (PDLSCs-ApoEVs) coordinate regeneration through VDAC1-enriched mitophagy activation. (D) In cartilage regeneration, human umbilical cord MSC-derived ApoEVs (HUMSCs-ApoEVs) deliver miR-100-5p and let-7i-5p to synergistically drive M2 macrophage polarization and chondrogenesis via ERK/MAPK and eEF2K/p38 MAPK pathways, while hypoxia-preconditioned adipose-derived stem cell ApoEVs (ADSC-H-ApoEVs) precisely regulate chondrogenic differentiation through miR-1246 upregulation. Panels A-D created with Figdraw.com under academic license
Paper: Apoptotic extracellular vesicles act as master regulators of the bone healing niche. Yadong Guo, et al. J Nanobiotechnology. 2026;24(NA). PMC13200413, F2
Pathway figure: Multimodal Regulation of Osteogenesis by Apoptotic Extracellular Vesicles (ApoEVs) from Diverse Cellular Origins
